Caption: Proposed model for mechanisms underlying dysruption of the GA during HSV-1 neuronal infection. Alteration of the normal neuronal GA morphology by HSV-1 involves the activation of Src kinase signaling induced by the interaction of HSV-1 with cellular receptor(s). The prolonged activation of Src kinase activity during HSV-1 early infection triggers phosphorylation of Dyn2 (Tyr231), enhancement of Dyn2 assembly and GTPase activity at the GA. High Dyn2 activity induces membrane vesiculation, affecting GA morphology and function. In addition, assembly of HSV-1 virions ends with the acquisition of the viral envelope at the cis-Golgi, followed by their release from vesicles that emerge from the trans-Golgi network. We propose that activation of Src kinase and Dyn2 at the GA perturbs Golgi integrity affecting the secretory pathway in neurons. Consequently, alteration of the normal secretory pathway could impair and compromise neuronal function, and thereby contribute to neurodegenerative disorders development. L, ligands; R, cellular receptor; PM, plasma membrane; AF, actin filament; Src, Src kinase; P, phosphorylated; Dyn2, Dynamin 2 protein; G, Golgi; ER, endoplasmic reticulum; N, nucleus.
Paper: Herpes Simplex Virus Type 1 Neuronal Infection Perturbs Golgi Apparatus Integrity through Activation of Src Tyrosine Kinase and Dyn-2 GTPase. Carolina Martin, et al. Front Cell Infect Microbiol. 2017;7:371. PMC5572415, F7
Pathway figure: Proposed model for mechanisms underlying dysruption of the GA during HSV-1 neuronal infection
